Automatic matches of the figure's words to Homo sapiens gene names (unchecked): STAT3, JAK1, CTNNB1, HGF

Caption: A diagrammatic representation of the pathways that can indirectly lead to inhibition of apoptosis in a cancer cell. (a) Janus activated kinase 1 (JAK1)/signal transducer and activation of transcription-3 (STAT3) pathway is upregulated due to the accumulation of interleukin 6 (IL-6) which causes phosphorylation of JAK1 and STAT3, promoting cell survival and increase proliferation. However, HO3867 inhibits phosphorylation of STAT3 causing apoptosis. (b) Wnt pathway is activated by the binding of Wnt molecule to the frizzled receptor (FZD). This causes the formation of a complex and accumulation of β-catenin in the cytoplasm. Saturation of β-catenin in cancer cells causes its translocation into the nucleus, where it initiates uninterrupted transcription leading to an increase in proliferation and chemoresistance. However, sinomenine (SIN) degrades β-catenin in the cytoplasm and berbamine inhibits transcription in the nucleus of cancer cells eventually causing apoptosis. (c) Hepatocyte growth factor (HGF) pathway initiates upon binding of HGF to c-Met (tyrosine kinase receptor) which leads to phosphorylation of c-Met, which in turn activates various other cell signaling pathways including AKT, PI3K pathways important for cell survival, proliferation and angiogenesis. BMS-777607 obstructs the phosphorylation of c-MET and SU11274 decreases the concentration of c-MET in the cell to inhibit HGF pathway, both leading to apoptosis (d) Growth factors attach to receptor tyrosine kinase (RTK) present on the extracellular surface of the cell and can switch on the mitogen-activated protein kinase (MAPK)/extracellular signal-regulated kinase (ERK) pathway in the cell. An increased concentration of growth factors leads to over-activation of MAPK/ERK pathway in cancer cells. Delphinidin and Mab216 down-regulates this pathway by inhibiting phosphorylation of ERK, AKT, which eventually leads to apoptosis.
Paper: Therapeutic Inducers of Apoptosis in Ovarian Cancer. Mudra Binju, et al. Cancers (Basel). 2019 Nov;11(11):1786. PMC6896143, Figure 4
Pathway figure: A diagrammatic representation of the pathways that can indirectly lead to inhibition of apoptosis in a cancer cell
